# hepatocyte growth factor-regulated tyrosine kinase substrate
KEGG ortholog K12182
Symbol: HGS, HRS, VPS27

Pathways
  Viral life cycle - HIV-1 (map03250)
  Endocytosis (map04144)
  Phagosome (map04145)

Functional classification
  KEGG Orthology (KO) > Brite Hierarchies > Protein families: genetic information processing > Membrane trafficking
  Membrane trafficking > Endosome - Lysosome transport > Endosomal sorting complexes required for transport (ESCRT) > ESCRT-0 complex

Genes in model organisms
  Homo sapiens (human): HGS
  Mus musculus (house mouse): Hgs
  Drosophila melanogaster (fruit fly): Hrs
  Caenorhabditis elegans (nematode): hgrs-1
  Saccharomyces cerevisiae (budding yeast): VPS27
  Rattus norvegicus (rat): Hgs
  Danio rerio (zebrafish): hgs
  Schizosaccharomyces pombe (fission yeast): sst4

References
  Miura S et al. Hgs (Hrs), a FYVE domain protein, is involved in Smad signaling through cooperation with SARA. Mol Cell Biol 20:9346-55 (2000) doi:10.1128/MCB.20.24.9346-9355.2000
  Katzmann DJ et al. Vps27 recruits ESCRT machinery to endosomes during MVB sorting. J Cell Biol 162:413-23 (2003) doi:10.1083/jcb.200302136
